Characterization of the Brassica napus Flavonol Synthase Gene Family Reveals Bifunctional Flavonol Synthases
Characterization of the Brassica napus Flavonol Synthase Gene Family Reveals Bifunctional Flavonol Synthases. Hanna Marie Schilbert, et al. Front Plant Sci. 2021;12:733762. PMC8548573, F1

Simplified scheme of flavonoid biosynthesis. The flavonol biosynthesis pathway (highlighted via an orange arrow) is part of the flavonoid biosynthesis, which also includes the anthocyanin pathway (highlighted via a violet arrow) (modified after ). The metabolic flux into the flavonol biosynthesis is influenced by dihydroflavonol 4-reductase (DFR) as it competes with FLS for substrates. Enzyme names are abbreviated as follows: chalcone synthase (CHS), chalcone isomerase (CHI), flavanone 3-hydroxylase (F3H), flavonol synthase (FLS), UDP-glycosyltransferases (UGTs), anthocyanidin synthase (ANS).
